OptFlux repository model iLC915: Biotin metabolism
Organism: Komagataella phaffii GS115
4 reactions and 3 genes.

1. dethiobiotin:sulfur sulfurtransferase
   2 S-Adenosyl-L-methionine_C15H22N6O5S + Sulfur_S + Dethiobiotin_C10H18N2O3 + 2 H+_H => Biotin_C10H16N2O3S + 2 5'-Deoxyadenosine_C10H13N5O3 + 2 L-Methionine_C5H11NO2S  (cytoplasm)
   Genes: PAS_chr1-3_0052

2. biotin:CoA ligase (AMP-forming);
   Biotin_C10H16N2O3S + ATP_C10H16N5O13P3 => Biotinyl-5'-AMP_C20H28N7O9PS + Diphosphate_P2H4O7  (cytoplasm)
   Genes: PAS_chr3_0569

3. Biotinyl-5'-AMP:apo-[carboxylase] ligase (AMP-forming)
   Biotinyl-5'-AMP_C20H28N7O9PS + Apo-[carboxylase]_C7H13N3O2R2 => AMP_C10H14N5O7P + Holo-[carboxylase]_C17H27N5O4SR2  (cytoplasm)
   Genes: PAS_chr3_0569

4. Hydrolase
   2 H2O_H2O + Holo-[carboxylase]_C17H27N5O4SR2 => N6-D-Biotinyl-L-lysine_C16H28N4O4S + 2 Peptide  (cytoplasm)
   Genes: PAS_chr1-4_0187